volatile cinnamoic ester biosynthesis

Source: MetaCyc pathway diagram

Identifier: PWY-4201

Processes:
1. SAM + trans-cinnamate => SAH + methylcinnamate
   catalysed by: S-adenosyl-L-methionine:cinnamic acid carboxymethyltransferase (inhibited by Cu2+)
2. SAM + eugenol => H+ + methyleugenol + SAH
   catalysed by: S-adenosyl-L-methionine eugenol-O-methyltransferase; S-adenosyl-L-methionine:(iso)eugenol-O-methyltransferase (inhibited by Mn2+, Fe2+, Cu2+, Fe3+, Zn2+); S-adenosyl-L-methionine:eugenol-O-methyltransferase
3. chavicol + SAM => methylchavicol + SAH + H+
   catalysed by: SAM: chavicol O- methyltransferase; S-adenosyl-L-methionine:chavicol-O-methyltransferase
4. isoeugenol + SAM => isomethyleugenol + H+ + SAH
   catalysed by: S-adenosyl-L-methionine:(iso)eugenol-O-methyltransferase (inhibited by Mn2+, Zn2+, Fe2+, Cu2+, Fe3+); S-adenosyl-L-methionine eugenol-O-methyltransferase; SAM isoeugenol O-methyltransferase [multifunctional]
